References for The ΦX174 Lysis Protein E (ΦX174-E) Family (TC 9.B.6)

Kwon, S.R., Y.J. Kang, D.J. Lee, E.H. Lee, Y.K. Nam, S.K. Kim, and K.H. Kim. (2009). Generation of Vibrio anguillarum ghost by coexpression of PhiX 174 lysis E gene and staphylococcal nuclease A gene. Mol Biotechnol 42: 154-159. 19191038
Tanaka, S. and W.M. Clemons, Jr. (2012). Minimal requirements for inhibition of MraY by lysis protein E from bacteriophage ΦX174. Mol. Microbiol. 85: 975-985. 22742425
Zheng, Y., D.K. Struck, C.A. Dankenbring, and R. Young. (2008). Evolutionary dominance of holin lysis systems derives from superior genetic malleability. Microbiology 154: 1710-1718. 18524925